Divalent Metal Uptake and the Role of ZIP8 in Host Defense Against Pathogens
Divalent Metal Uptake and the Role of ZIP8 in Host Defense Against Pathogens. Derrick R. Samuelson, et al. Front Cell Dev Biol. 2022;10:924820. PMC9273032, F1

Comparison of the roles of zinc and manganese in immune-mediated host defence against infection. Zn deficiency is common worldwide and physiological Zn concentrations protect against infections by: triggering a variety of transcription factors involved in the immune response, preventing apoptosis of B cells and inhibiting the NF-κB pathway following intracellular transcript via ZIP8. In contrast Mn deficiency is rare and it helps protect against infection but different mechanisms that include acting as cofactor for glycosyltransferase enzymes essential for post translational protein glycosylation, enhancing apoptosis of B cells and activating the NF-κB pathway. Whereas each metal has contrasting and distinct functions, they both have antioxidant properties and help facilitate T cell receptor (TCR) signalling. Stars indicate the common polymorphic variants of ZIP8. Red arrows indicate inhibition, black arrows indicate activation.
